# LIT1

Organism: Caenorhabditis elegans
Source: iPTMnet
Note: the organism is that of the substrates

Substrates (phosphorylation sites) (1):
- pop-1 (Protein pop-1): S118 (UniProt); S127 (UniProt); PMID 15066285
